Organism: Arabidopsis thaliana
Source: ATRM (Arabidopsis Transcriptional Regulatory Map)

Activated targets (2):
- BUM1 (AT1G62360), KNOX/ELK homeobox transcription factor: PMID 17122068
- LFY (AT5G61850), floral meristem identity control protein LEAFY (LFY): PMID 19095941

Regulon: CUC3 regulon
Regulator gene: AT1G76420, NAC (No Apical Meristem) domain transcriptional regulator superfamily protein
